Zeaxanthin diglucoside biosynthesis in Pseudescherichia vulneris (Escherichia vulneris)

Class: Carotenoid biosynthesis

Member: Zeaxanthin glucosyltransferase, gene crtX, UniProt Q01330, EC 2.4.1.276
  all-trans-zeaxanthin + 2 UDP-alpha-D-glucose = zeaxanthin bis(beta-D-glucoside) + 2 UDP + 2 H(+) [RHEA:31543] PMID:1409639
